Pathway figure: Outline of possible scenarios for common mechanisms of pattern recognition of PAMPs and ACAMPs with differential macrophage responses illustrated by the pattern recognition receptor (PRR), CD14
Paper: The macrophage and the apoptotic cell: an innate immune interaction viewed simplistically?. Christopher D Gregory, et al. Immunology. 2004 Sep;113(1):1-14. PMC1782541, Figure 3
Candidate Homo sapiens genes, from OCR of the figure and alias matching: TLR6, MFGE8, TLR7, CD14, REL, TLR4, RELB, TLR5, IRF6, NFKB2, RELA, NFKB1, TLR1, TLR3, TLR2, TLR9, TLR10, TLR8

Caption: Outline of possible scenarios for common mechanisms of pattern recognition of PAMPs and ACAMPs with differential macrophage responses illustrated by the pattern recognition receptor (PRR), CD14. 1: Proinflammatory response to a prototypic PAMP, LPS, in which the GPI-anchored CD14 cooperates with TLRs to activate NFκB and elicit proinflammatory responses. 2: engagement of CD14 by ACAMPs may engage a similar default inflammatory signalling pathway but here additional receptor–ligand interactions, e.g. the PS/PSR interaction shown, dominantly suppress the proinflammatory response and may also engage anti-inflammatory signalling pathway(s). 3: Alternatively, in a ligand-dependent manner, CD14 may associate with different signal-transduction partners that activate anti-inflammatory rather than proinflammatory responses in the phagocyte. 4: A further scenario is that CD14–ACAMP interactions merely tether the apoptotic cell to the phagocyte and that additional receptor/ligand interactions such as PSR/PS or, as illustrated, vitronectin receptor/MFG-E8/PS, activate anti-inflammatory responses in the macrophage.
